A KEGG ortholog group

Functional classification:
- KEGG Orthology (KO) > Brite Hierarchies > Protein families: metabolism > Polyketide biosynthesis proteins
- Polyketide biosynthesis proteins > Polyketide synthase (PKS) > Type III PKS > Bacterial type

This ortholog is germicidin synthase.
KEGG ortholog K16232
Symbol: gcs

References:
- Gruschow S et al. Substrate profile analysis and ACP-mediated acyl transfer in Streptomyces coelicolor Type III polyketide synthases. Chembiochem 8:863-8 (2007) doi:10.1002/cbic.200700026
- Song L et al. Type III polyketide synthase beta-ketoacyl-ACP starter unit and ethylmalonyl-CoA extender unit selectivity discovered by Streptomyces coelicolor genome mining. J Am Chem Soc 128:14754-5 (2006) doi:10.1021/ja065247w
